Pathway figure: RT induces local immunogenic effects
Paper: Microbiota in cancer chemoradiotherapy resistance. Yan He, et al. Clin Transl Med. 2021 Jan;11(1):e250. PMC7774460, F2
Candidate Homo sapiens genes, from OCR of the figure and alias matching: IFNG, TNF, CDA

Caption: (A) RT induces local immunogenic effects. Radiation stimulates the generation of damage‐associated molecular patterns (DAMPs) in cancer cells, including CRT, extracellular ATP, histones, and HMGB1. These factors interact with immune cells like DCs and macrophages to further induce antitumor immune responses mediated by Th17 cells and CTLs. (B) The microbiota affects the antitumor response induced by RT. Radiation causes translocation of microbiota, while the components change. This disrupts the local immune balance and promotes the release of inflammatory cytokines, leading to mucositis. CRT, calreticulin; HMGB1, high mobility group box 1 protein; CTLs, cytotoxic T lymphocytes; Th17, T helper 17 cells; IL‐1, interleukin‐1; IL‐6, interleukin‐6; TNF, tumor necrosis factor; IFN‐γ, interferon‐γ. (C) Intratumoral bacterial Fusobacterium nucleatum could be involved in the 5‐FU chemoresistance by activating the innate immune pathway TLR4/MyD88. (D) Microbial β‐glucuronidases can give rise to an increase of the irinotecan active metabolite (SN‐38), which is associated with the occurrence of severe diarrhea. (E) Mycoplasma hyorhinis can directly degrade the pyrimidine nucleoside analogues (PNA) by its thymidine phosphorylase activity. (F) Bacteroides, dominant members of intestinal microbiota, have a high activity of sorivudine conversion to an intermediate (BVU), which inhibits the degradation of 5‐FU and results in its accumulation in the blood and then in a higher toxicity.
